Curated chemical-gene interactions, Comparative Toxicogenomics Database
Organism: Brugia malayi

The compound analog results in decreased activity of protein:
- GCLC, GSR (PMID 12659765)

Compound: Alkanes (MeSH D000473)
